Possible Homo sapiens genes, matched automatically to the figure's text: SMAD2, SMAD3, SMAD4, CDC25A

Caption: TGFβ canonical signal transduction pathway and transcriptional responses mediating TGFβ growth inhibitory effects. At the cell surface, TGFβ assembles a complex of transmembrane receptor serine/threonine kinases (types I and II) and induces transphosphorylation and activation of the type I receptor (TβR-I, ALK5) by the type II receptor kinase (TβR-II). Activated TβR-I phosphorylates the main TGFβ downstream effectors, Smad2 and Smad3, at C-terminal serines. Activated Smad2 and Smad3 then associate with Smad4 and the complexes translocate into the nucleus and regulate transcription of target genes, involved in TGFβ-induced growth inhibition. Downregulation of c-myc, CDC25A and Id family members and upregulation of p15 and p21 CDK inhibitors are key events in this response.
Paper: Resistance to transforming growth factor β-mediated tumor suppression in melanoma: are multiple mechanisms in place?. Ahmed Lasfar, et al. Carcinogenesis. 2010 Oct;31(10):1710-1717. PMC2981460, F1
Pathway figure: TGFB canonical signal transduction pathway and transcriptional responses mediating TGFB growth inhibitory effects
